Reaction: 2 H2O + NH3 + 6 Ferricytochrome c <-> 7 H+ + 6 Ferrocytochrome c + Nitrite (SABIO-RK)
Pathways: Metabolic pathways; Microbial metabolism in diverse environments; Nitrogen metabolism
KEGG Reaction: R05712